Pathway: L-homocysteine biosynthesis
Organism: Pseudomonas aeruginosa (strain LESB58)

Class: Amino-acid biosynthesis

Sub-pathway: L-homocysteine from S-adenosyl-L-homocysteine
Step 1 of 1: Adenosylhomocysteinase, gene ahcY (PLES_04301), UniProt B7V419, EC 3.13.2.1
  S-adenosyl-L-homocysteine + H2O = L-homocysteine + adenosine [RHEA:21708]
  Cofactors: NAD(+)
  Location: Cytoplasm
  Function: May play a key role in the regulation of the intracellular concentration of adenosylhomocysteine.
  Evidence for the pathway: by sequence model
